A KEGG ortholog group

## Functional classification
- KEGG Orthology (KO) > Brite Hierarchies > Protein families: genetic information processing > Chromosome and associated proteins
- KEGG Orthology (KO) > Brite Hierarchies > Protein families: signaling and cellular processes > Cilium and associated proteins
- Chromosome and associated proteins > Eukaryotic type > Meiosis-specific proteins > Synaptonemal complex
- Cilium and associated proteins > Motile cilia and associated proteins > Sperm associated proteins

This ortholog is testis-expressed protein 12.
KEGG ortholog K19537
Symbol: TEX12

## Genes in model organisms
- Homo sapiens (human): TEX12
- Mus musculus (house mouse): Tex12
- Rattus norvegicus (rat): Tex12

## Cross-references
- GO: 0000795

## References
- Hamer G et al. Characterization of a novel meiosis-specific protein within the central element of the synaptonemal complex. J Cell Sci 119:4025-32 (2006) doi:10.1242/jcs.03182
